CFB (Homo sapiens): relations recorded in Comparative Toxicogenomics Database
Pathway Commons computed the links between genes from records about chemicals. Many just mean that two genes share a chemical or a treatment in the cited papers.

CFB has its expression controlled by INS [PMID 28628672]; TGFB1 [PMID 30165855].
CFB has its state changed by ABCG2 [PMID 23896426, 37660740]; ATOX1 [PMID 23896426, 32278528]; ATP7A [PMID 11350187, 14985339, 15467011, 15923132, 21336677, 23345593 and 5 more]; ATP7B [PMID 16549536, 23896426, 24368744, 24522273, 32278528]; CA1 [PMID 23720494, 23896426]; CLDN3 [PMID 23053666, 23896426]; CLDN4 [PMID 23053666, 23896426]; EGF [PMID 1502195, 23896426]; ESR1 [PMID 23896426, 31689473]; GCLC [PMID 23896426]; HSPA1B [PMID 16513158, 23896426]; IFNA1 [PMID 16005709, 23896426]; IFNA13 [PMID 16005709, 23896426]; IFNG [PMID 19306086, 23896426]; IL1A [PMID 1502195, 9278552, 23896426]; IL1B [PMID 1502195, 23896426]; IL6 [PMID 16513158, 20471814, 21333594, 23896426]; LEP [PMID 10965932, 23896426]; MCOLN1 [PMID 20864526, 23896426]; MIR182 [PMID 22045813, 23896426]; MIR183 [PMID 22045813, 23896426]; MIR96 [PMID 22045813, 23896426]; MT1A [PMID 22995156, 23896426]; MT2A [PMID 20303360, 21328412, 23896426]; MTHFR [PMID 23896426, 24583748].
CFB has its state changed by NBDY [PMID 23720494, 23896426]; NGB [PMID 19154338, 23896426]; PPCDC [PMID 23720494, 23896426]; PSEN1 [PMID 21239495, 23896426]; SCO1 [PMID 21563821, 23896426]; SCO2 [PMID 21563821, 23345593, 23896426]; SELENBP1 [PMID 23720494, 23896426]; SLC11A2 [PMID 12388109, 19306086, 22562489, 23896426, 28904291]; SLC30A1 [PMID 18615482, 23896426]; SLC30A2 [PMID 17065149, 17126599, 17349999, 19494234, 19496757, 23896426]; SLC30A3 [PMID 17349999, 23896426]; SLC30A5 [PMID 17234632, 23896426]; SLC30A8 [PMID 16984975, 23896426]; SLC31A1 [PMID 23896426, 25594011, 32278528]; SLC31A2 [PMID 23896426, 24522273]; SLC39A1 [PMID 11301334, 12888280, 14525987, 15322118, 17126599, 23896426 and 1 more]; SLC39A14 [PMID 23896426, 28904291]; SLC39A4 [PMID 12801924, 14709598, 15322118, 17126599, 17202136, 23896426]; SLC39A6 [PMID 12839489, 17126599, 18272141, 23896426]; SLC39A8 [PMID 18390834, 22345571, 23896426, 26102734, 34822840]; SLC47A1 [PMID 23896426, 27871888]; SLC47A2 [PMID 23896426, 27871888]; SLC8A1 [PMID 10329968, 23896426]; SMIM1 [PMID 23720494, 23896426]; TNF [PMID 7532385, 16513158, 19306086, 22345571, 23896426].
CFB has its state changed by TRPM7 [PMID 23896426, 30770447, 32080757]; TRPV5 [PMID 23896426, 23968883]; TRPV6 [PMID 21146870, 23896426, 23968883].
CFB is affected by (-)-epigallocatechin 3-gallate [PMID 22079256]; 17beta-estradiol [PMID 19619570, 20068009, 20106945, 30077407, 30165855]; 2,3,7,8-tetrachlorodibenzodioxine [PMID 19619570, 21215274]; 2,3-dimethoxynaphthalene-1,4-dione [PMID 17547211]; 2,4,6-tribromophenol [PMID 31675489]; 2,4-dibromophenyl 2,4,6-tribromophenyl ether [PMID 31675489]; 3-isobutyl-1-methyl-7H-xanthine [PMID 28628672]; 4,4'-sulfonyldiphenol [PMID 31601247]; Arsenic [PMID 32525701]; Arsenic Trioxide [PMID 17547211]; Copper [PMID 24690739]; L-ascorbic acid [PMID 17639512]; Lactic Acid [PMID 30851411]; Mercury [PMID 17547211, 22030286]; N(alpha)-methyl-L-tryptophan [PMID 22595364, 31054353]; N-Nitrosopyrrolidine [PMID 32234424]; O-methyleugenol [PMID 32234424]; Rosiglitazone [PMID 25572481]; S-(1,2-dichlorovinyl)-L-cysteine [PMID 35811015]; Zinc deficiency [PMID 15984569]; acrylamide [PMID 32763439]; aflatoxin B1 [PMID 19770486, 20106945, 27153756, 32234424]; all-trans-retinoic acid [PMID 16249480]; antimony(0) [PMID 17547211]; aripiprazole [PMID 31476115].
CFB is affected by benzene [PMID 33064461]; benzo[a]pyrene [PMID 20106945, 27901495, 32234424]; bisphenol A [PMID 25912373, 30816183, 32528016, 34947998]; cadmium atom; chromium atom [PMID 17547211]; cobalt dichloride [PMID 22079246]; copper(II) sulfate [PMID 19549813]; cyclosporin A [PMID 19770486, 20106945, 25562108]; danazol [PMID 4014294]; dexamethasone [PMID 28628672]; dipotassium bis[mu-tartrato(4-)]diantimonate(2-) trihydrate [PMID 17547211]; disulfiram [PMID 24690739]; doxorubicin [PMID 29803840]; fonofos [PMID 22847954]; formaldehyde [PMID 28937961]; hydrogen peroxide [PMID 20044591]; indometacin [PMID 28628672]; lead(0) [PMID 28903495]; malathion [PMID 37047231]; nickel atom [PMID 25583101]; olanzapine [PMID 25821032]; ozone [PMID 31476115]; paracetamol [PMID 26690555, 29067470, 33387578]; parathion [PMID 22847954]; parthenolide [PMID 16921510].
CFB is affected by perfluorooctanoic acid [PMID 18467677, 19162173, 21984479, 37738295]; phenobarbital [PMID 35881160]; potassium chromate [PMID 22079256]; potassium dichromate [PMID 17547211]; propanal [PMID 26079696]; protein kinase inhibitor [PMID 28003376]; quercetin [PMID 17639512, 21632981]; silicon dioxide [PMID 22431001, 25351596, 25895662]; sodium arsenite [PMID 29301061, 29361514]; temozolomide [PMID 31758290]; terbufos [PMID 22847954]; tert-butyl hydroperoxide [PMID 15336504]; troglitazone [PMID 19140230]; valproic acid [PMID 3124010, 29154799]; zoledronic acid [PMID 24714768].